Pathway: carbamoyl phosphate degradation
Organism: Staphylococcus aureus (strain COL)

Class: Metabolic intermediate metabolism

Sub-pathway: CO(2) and NH(3) from carbamoyl phosphate
Step 1 of 1: Carbamate kinase 1, gene arcC1 (SACOL1182), UniProt Q5HGR2, EC 2.7.2.2
  hydrogencarbonate + NH4(+) + ATP = carbamoyl phosphate + ADP + H2O + H(+) [RHEA:10152]
  Location: Cytoplasm
Step 1 of 1: Carbamate kinase 2, gene arcC2 (SACOL2654), UniProt Q5HCR5, EC 2.7.2.2
  hydrogencarbonate + NH4(+) + ATP = carbamoyl phosphate + ADP + H2O + H(+) [RHEA:10152]
  Location: Cytoplasm
